RHEA:86775: hexadecanoyl-CoA + 2 NADH + 2 H(+) = hexadecan-1-ol + 2 NAD(+) + CoA

Left side:
- hexadecanoyl-CoA [palmitoyl-CoA(4−)]: CHEBI:57379; formula C37H62N7O17P3S, charge -4; SMILES CCCCCCCCCCCCCCCC(=O)SCCNC(=O)CCNC(=O)[C@H](O)C(C)(C)COP(=O)([O-])OP(=O)([O-])OC[C@H]1O[C@@H](n2cnc3c(N)ncnc32)[C@H](O)[C@@H]1OP(=O)([O-])[O-]
- 2 x NADH [NADH(2−)]: CHEBI:57945; formula C21H27N7O14P2, charge -2; SMILES NC(=O)C1=CN([C@@H]2O[C@H](COP(=O)([O-])OP(=O)([O-])OC[C@H]3O[C@@H](n4cnc5c(N)ncnc54)[C@H](O)[C@@H]3O)[C@@H](O)[C@H]2O)C=CC1
- 2 x H(+) [hydron]: CHEBI:15378; formula H, charge 1; SMILES [H+]
Right side:
- hexadecan-1-ol: CHEBI:16125; formula C16H34O, charge 0; SMILES CCCCCCCCCCCCCCCCO
- CoA [coenzyme A(4−)]: CHEBI:57287; formula C21H32N7O16P3S, charge -4; SMILES CC(C)(COP(=O)([O-])OP(=O)([O-])OC[C@H]1O[C@@H](n2cnc3c(N)ncnc32)[C@H](O)[C@@H]1OP(=O)([O-])[O-])[C@@H](O)C(=O)NCCC(=O)NCCS
- 2 x NAD(+) [NAD(1−)]: CHEBI:57540; formula C21H26N7O14P2, charge -1; SMILES NC(=O)c1ccc[n+]([C@@H]2O[C@H](COP(=O)([O-])OP(=O)([O-])OC[C@H]3O[C@@H](n4cnc5c(N)ncnc54)[C@H](O)[C@@H]3O)[C@@H](O)[C@H]2O)c1
Reaction SMILES (left to right): CCCCCCCCCCCCCCCC(=O)SCCNC(=O)CCNC(=O)[C@H](O)C(C)(C)COP(=O)([O-])OP(=O)([O-])OC[C@H]1O[C@@H](N2C=NC3=C2N=CN=C3N)[C@H](O)[C@@H]1OP(=O)([O-])[O-].NC(=O)C1=CN([C@@H]2O[C@H](COP(=O)([O-])OP(=O)([O-])OC[C@H]3O[C@@H](N4C=NC5=C4N=CN=C5N)[C@H](O)[C@@H]3O)[C@@H](O)[C@H]2O)C=CC1.NC(=O)C1=CN([C@@H]2O[C@H](COP(=O)([O-])OP(=O)([O-])OC[C@H]3O[C@@H](N4C=NC5=C4N=CN=C5N)[C@H](O)[C@@H]3O)[C@@H](O)[C@H]2O)C=CC1.[H+].[H+]>>CCCCCCCCCCCCCCCCO.NC(=O)C1=CC=C[N+]([C@@H]2O[C@H](COP(=O)([O-])OP(=O)([O-])OC[C@H]3O[C@@H](N4C=NC5=C4N=CN=C5N)[C@H](O)[C@@H]3O)[C@@H](O)[C@H]2O)=C1.NC(=O)C1=CC=C[N+]([C@@H]2O[C@H](COP(=O)([O-])OP(=O)([O-])OC[C@H]3O[C@@H](N4C=NC5=C4N=CN=C5N)[C@H](O)[C@@H]3O)[C@@H](O)[C@H]2O)=C1.CC(C)(COP(=O)([O-])OP(=O)([O-])OC[C@H]1O[C@@H](N2C=NC3=C2N=CN=C3N)[C@H](O)[C@@H]1OP(=O)([O-])[O-])[C@@H](O)C(=O)NCCC(=O)NCCS
Status: approved, chemically balanced.
Specific form of: a long-chain fatty acyl-CoA + 2 NADH + 2 H(+) = a long-chain primary fatty alcohol + 2 NAD(+) + CoA (RHEA:84767)

Literature: PMID:20195781
